Ppargc1a (peroxisome proliferative activated receptor, gamma, coactivator 1 alpha)
Mus musculus, TRRUST v2

Content: regulatory links found by sentence-based text mining and checked by hand

Activated targets (8):
- Apoa4 (apolipoprotein A-IV): PMID 15466464, 16929032
- Cav3 (caveolin 3): PMID 15199055
- Cidea (cell death-inducing DNA fragmentation factor, alpha subunit-like effector A): PMID 18794372
- Cpt1b (carnitine palmitoyltransferase 1b, muscle): PMID 15199055
- G6pc1 (glucose-6-phosphatase catalytic subunit 1): PMID 12416993
- Mbp (myelin basic protein): PMID 21715619
- Ppara (peroxisome proliferator activated receptor alpha): PMID 10669761
- Srebf2 (sterol regulatory element binding factor 2): PMID 21715619

Repressed targets (2):
- Pdhx (pyruvate dehydrogenase complex, component X): PMID 23274887
- Pitx3 (paired-like homeodomain transcription factor 3): PMID 23145024

Targets, direction not stated (10):
- Cyp11b2 (cytochrome P450, family 11, subfamily b, polypeptide 2): PMID 21108604
- Hamp (hepcidin antimicrobial peptide): PMID 24361124
- Hnf4a (hepatic nuclear factor 4, alpha): PMID 19651776
- Lhb (luteinizing hormone beta): PMID 21108604
- Nr1i2 (nuclear receptor subfamily 1, group I, member 2): PMID 21933665
- Nrf1 (nuclear respiratory factor 1): PMID 21245132, 21464822
- Tfam (transcription factor A, mitochondrial): PMID 21464822
- Tfb1m (transcription factor B1, mitochondrial): PMID 21464822
- Tfb2m (transcription factor B2, mitochondrial): PMID 21464822
- Ucp1 (uncoupling protein 1 (mitochondrial, proton carrier)): PMID 15024092
